MNXR159569: Tetradecanoyl acyl carrier proteinmalonyl acyl carrier protein C acyltransferase

Reaction: 3 Oxohexadecanoyl acp (MNXM1091928) + Acyl carrier Protein (MNXM1092519) + CO2 (MNXM13) = Malonyl acyl carrier protein (MNXM1093341) + Tetradecanoyl acyl carrier protein (MNXM1094271)
Not balanced or not checked.
Compounds:
- 3 Oxohexadecanoyl acp (MNXM1091928; biggM:3oxhdacp)
- Acyl carrier Protein (MNXM1092519; biggM:acp)
- CO2 (MNXM13; chebi:16526), CO2, charge 0, SMILES O=C=O
- Malonyl acyl carrier protein (MNXM1093341; biggM:malacp)
- Tetradecanoyl acyl carrier protein (MNXM1094271; biggM:tdeacp)

The same reaction in each source database:
- BiGG MCMAT7 (Tetradecanoyl acyl carrier proteinmalonyl acyl carrier protein C acyltransferase): CO2 CO2 + 3 Oxohexadecanoyl acp + Acyl carrier Protein = H+ + Malonyl acyl carrier protein + Tetradecanoyl acyl carrier protein
